Pathway figure: Anticonvulsant effect of K+ channel-mediated ketone body metabolism
Paper: Caloric Restriction and Ketogenic Diet Therapy for Epilepsy: A Molecular Approach Involving Wnt Pathway and KATP Channels. Carmen Rubio, et al. Front Neurol. 2020;11:584298. PMC7676225, F4

Caption: Anticonvulsant effect of K+ channel-mediated ketone body metabolism. Ketone body metabolism increases overall ATP but reduces glycolysis and glycolytic ATP synthesis. The reduction of ATP near the plasma membrane can disinhibit the KATP channels and therefore reduce electrical activity. High electrical activity (as in a seizure) increases Na+ input and ATP utilization near the plasma membrane. This produces negative changes in activity through the KATP channels. The set point at which this negative feedback safety mechanism is activated is determined by the level of glycolytic ATP synthesis.
